Pathway: gluconeogenesis
Organism: Erwinia tasmaniensis (strain DSM 17950 / CFBP 7177 / CIP 109463 / NCPPB 4357 / Et1/99)

Class: Carbohydrate biosynthesis

Member: Fructose-1,6-bisphosphatase class 1, gene fbp (ETA_29370), UniProt B2VCY1, EC 3.1.3.11
  beta-D-fructose 1,6-bisphosphate + H2O = beta-D-fructose 6-phosphate + phosphate [RHEA:11064]
  Cofactors: Mg(2+)
  Location: Cytoplasm
  Evidence for the pathway: by sequence model
Member: Phosphoenolpyruvate carboxykinase (ATP), gene pckA (ETA_32170), UniProt B2VJU9, EC 4.1.1.49
  oxaloacetate + ATP = phosphoenolpyruvate + ADP + CO2 [RHEA:18617]
  Cofactors: Mn(2+)
  Location: Cytoplasm
  Function: Involved in the gluconeogenesis. Catalyzes the conversion of oxaloacetate (OAA) to phosphoenolpyruvate (PEP) through direct phosphoryl transfer between the nucleoside triphosphate and OAA.
  Evidence for the pathway: by sequence model
Member: Glucose-6-phosphate isomerase, gene pgi (ETA_31110), UniProt B2VKB1, EC 5.3.1.9
  alpha-D-glucose 6-phosphate = beta-D-fructose 6-phosphate [RHEA:11816]
  Location: Cytoplasm
  Function: Catalyzes the reversible isomerization of glucose-6-phosphate to fructose-6-phosphate.
  Evidence for the pathway: by sequence model
Member: Triosephosphate isomerase, gene tpiA (ETA_01060), UniProt B2VF53, EC 5.3.1.1
  D-glyceraldehyde 3-phosphate = dihydroxyacetone phosphate [RHEA:18585]
  Location: Cytoplasm
  Evidence for the pathway: by sequence model
